Proposed potential mechanism of MDSC-mediated T cell suppression through LILRB1/2 and HLA-G interactions
Leukocyte immunoglobulin-like receptors in human diseases: an overview of their distribution, function, and potential application for immunotherapies. Jilu Zhang, et al. J Leukoc Biol. 2017 Aug;102(2):351-360. PMC5505746, F1

Engagement of LILRB1 and HLA-G increases the production of IL-4 and IL-13 [], which, in turn, actives the IL-4Rα/STAT6 signaling pathway [, ], resulting in enhanced production and activation of arginase-1, which inhibits T cell proliferation. HLA-G also interacts with LILRB2; the consequences of which enhance phosphorylation of STAT3, leading to induction of IDO, which mediates T cell suppression [, ].

Automatic matches of the figure's words to Homo sapiens gene names (unchecked): HLA-G, LILRB2, LILRB1, STAT3, STAT6, ARG1
